A compound

Properties:
- Formula: C12H6Cl4O2
- Exact mass: 321.9122
- Mol weight: 323.9868

Name of this compound: 2,3,5,6-Tetrachloro-4,4'-biphenyldiol
KEGG compound C14196

Cross-references:
- CAS: 100702-98-5
- PubChem: 7847006
- ChEBI: 34223
- NIKKAJI: J776.653J
